Norepinephrine (part 3 of 4)
Rattus norvegicus, Comparative Toxicogenomics Database, MeSH D009638

- tezampanel inhibits the reaction [Norepinephrine results in increased excitatory postsynaptic potential], in Prefrontal Cortex, Pyramidal Cells (PMID 10078993)
- Yohimbine inhibits the reaction [Norepinephrine results in decreased excitatory postsynaptic potential], in Amygdala, Neurons (PMID 9240393)
- Diltiazem inhibits the reaction [Norepinephrine results in decreased glomerular filtration], in Kidney (PMID 3968640)
- Nisoldipine inhibits the reaction [Norepinephrine results in decreased glomerular filtration], in Kidney (PMID 3968640)
- Nitrendipine inhibits the reaction [Norepinephrine results in decreased glomerular filtration], in Kidney (PMID 2441189, 3826389)
- Norepinephrine results in decreased glomerular filtration, in Kidney (PMID 2441189, 3826389, 3968640)
- Dihydroergotamine inhibits the reaction [Norepinephrine results in increased gluconeogenesis], in Liver (PMID 165683)
- Monensin affects the reaction [Norepinephrine results in increased gluconeogenesis], in Kidney Tubules (PMID 6273231)
- Moxisylyte inhibits the reaction [Norepinephrine results in increased gluconeogenesis], in Kidney Cortex (PMID 6255939)
- Norepinephrine results in increased gluconeogenesis, in Kidney Cortex (PMID 6255939)
- Norepinephrine results in increased gluconeogenesis, in Kidney Tubules (PMID 6273231)
- Norepinephrine results in increased gluconeogenesis, in Liver (PMID 165683)
- Phentolamine inhibits the reaction [Norepinephrine results in increased gluconeogenesis], in Liver (PMID 165683)
- Calcium affects the reaction [Naproxen inhibits the reaction [Norepinephrine results in increased glycogen catabolic process]], in Liver (PMID 7713362)
- Calcium affects the reaction [Norepinephrine results in increased glycogen catabolic process], in Liver (PMID 7713362)
- Dihydroergotamine inhibits the reaction [Norepinephrine results in increased glycogen catabolic process], in Liver (PMID 165683)
- Naproxen inhibits the reaction [Norepinephrine results in increased glycogen catabolic process], in Liver (PMID 7713362)
- Norepinephrine results in increased glycogen catabolic process, in Liver (PMID 165683, 7713362)
- Norepinephrine results in increased glycogen catabolic process, in Brain, Microvessels, Endothelium, Vascular, Cells, Cultured (PMID 3947336)
- Norepinephrine results in increased glycogen catabolic process, in Brain, Microvessels, Muscle, Smooth, Vascular, Cells, Cultured (PMID 3947336)
- Norepinephrine results in increased glycogen catabolic process, in Hepatocytes, Cells, Cultured (PMID 6253273)
- Phentolamine inhibits the reaction [Norepinephrine results in increased glycogen catabolic process], in Liver (PMID 165683)
- Calcium affects the reaction [Norepinephrine inhibits the reaction [p-Methoxy-N-methylphenethylamine results in increased histamine secretion mediated by immunoglobulin]], in Mast Cells (PMID 6170595)
- Calcium affects the reaction [Norepinephrine inhibits the reaction [Strontium results in increased histamine secretion mediated by immunoglobulin]], in Mast Cells (PMID 6170595)
- Norepinephrine inhibits the reaction [Calcimycin results in increased histamine secretion mediated by immunoglobulin], in Mast Cells (PMID 6170595)
- Norepinephrine inhibits the reaction [p-Methoxy-N-methylphenethylamine results in increased histamine secretion mediated by immunoglobulin], in Mast Cells (PMID 6170595)
- Norepinephrine inhibits the reaction [Potassium results in increased histamine secretion mediated by immunoglobulin], in Cerebral Cortex (PMID 2545819)
- Norepinephrine inhibits the reaction [Strontium results in increased histamine secretion mediated by immunoglobulin], in Mast Cells (PMID 6170595)
- Phentolamine inhibits the reaction [Norepinephrine inhibits the reaction [Potassium results in increased histamine secretion mediated by immunoglobulin]], in Cerebral Cortex (PMID 2545819)
- Yohimbine inhibits the reaction [Norepinephrine inhibits the reaction [Potassium results in increased histamine secretion mediated by immunoglobulin]], in Cerebral Cortex (PMID 2545819)
- Norepinephrine results in decreased lipid biosynthetic process, in Adipose Tissue, Brown, Adipocytes, Brown (PMID 3041967)
- ADA protein promotes the reaction [Norepinephrine results in increased lipid catabolic process], in Adipose Tissue (PMID 2930584)
- Adenosine affects the reaction [Amrinone promotes the reaction [Norepinephrine results in increased lipid catabolic process]], in Adipose Tissue (PMID 2930584)
- Adenosine inhibits the reaction [Norepinephrine results in increased lipid catabolic process], in Adipose Tissue (PMID 2930584)
- Amrinone promotes the reaction [Norepinephrine results in increased lipid catabolic process], in Adipose Tissue (PMID 2930584)
- Amrinone promotes the reaction [Theophylline promotes the reaction [Norepinephrine results in increased lipid catabolic process]], in Adipose Tissue (PMID 2930584)
- Calcium Chloride affects the reaction [Amrinone promotes the reaction [Norepinephrine results in increased lipid catabolic process]], in Adipose Tissue (PMID 2930584)
- Calcium Chloride affects the reaction [Norepinephrine results in increased lipid catabolic process], in Adipose Tissue (PMID 2930584)
- Clofibrate inhibits the reaction [Norepinephrine results in increased lipid catabolic process], in Adipose Tissue (PMID 1019147)
- Clofibrate inhibits the reaction [Norepinephrine results in increased lipid catabolic process], in Adipocytes (PMID 162783)
- Clofibrate inhibits the reaction [[Norepinephrine results in increased lipid catabolic process] which results in increased abundance of Cyclic AMP], in Adipocytes (PMID 162783)
- Clofibrate inhibits the reaction [[Procaine inhibits the reaction [Norepinephrine results in increased lipid catabolic process]] which results in increased abundance of Cyclic AMP], in Adipocytes (PMID 162783)
- dichloroisoproterenol inhibits the reaction [Norepinephrine results in increased lipid catabolic process] (PMID 2252613)
- Gemfibrozil inhibits the reaction [Norepinephrine results in increased lipid catabolic process], in Adipose Tissue (PMID 1019147)
- Norepinephrine results in increased lipid catabolic process, in Epididymis, Adipose Tissue (PMID 1193734)
- Norepinephrine results in increased lipid catabolic process, in Adipose Tissue, Adipocytes (PMID 1659919)
- Norepinephrine results in increased lipid catabolic process, in Adipose Tissue (PMID 1019147, 2930584, 575010)
- Norepinephrine results in increased lipid catabolic process, in Adipocytes (PMID 11074662, 162783, 3516827)
- Norepinephrine results in increased lipid catabolic process, in Adipose Tissue, Brown (PMID 3277624)
- Norepinephrine results in increased lipid catabolic process, in Adipocytes, White (PMID 10344530)
- Norepinephrine results in increased lipid catabolic process, in Epididymis, Adipose Tissue, Adipocytes, Cells, Cultured (PMID 3883997, 748982)
- Norepinephrine results in increased lipid catabolic process (PMID 2252613)
- [Norepinephrine results in increased lipid catabolic process] which results in increased abundance of Cyclic AMP, in Adipocytes (PMID 162783)
- Phenoxybenzamine inhibits the reaction [Norepinephrine results in increased lipid catabolic process], in Epididymis, Adipose Tissue (PMID 1193734)
- Phentolamine inhibits the reaction [Norepinephrine results in increased lipid catabolic process], in Epididymis, Adipose Tissue (PMID 1193734)
- Phenylisopropyladenosine inhibits the reaction [Norepinephrine results in increased lipid catabolic process], in Adipose Tissue, Brown (PMID 3277624)
- Practolol inhibits the reaction [Norepinephrine results in increased lipid catabolic process], in Epididymis, Adipose Tissue (PMID 1193734)
- Procaine inhibits the reaction [Norepinephrine results in increased lipid catabolic process], in Adipocytes (PMID 162783)
- [Procaine inhibits the reaction [Norepinephrine results in increased lipid catabolic process]] which results in increased abundance of Cyclic AMP, in Adipocytes (PMID 162783)
- Propranolol inhibits the reaction [Norepinephrine results in increased lipid catabolic process] (PMID 2252613)
- [Theophylline co-treated with Norepinephrine] results in increased lipid catabolic process, in Adipocytes, Cells, Cultured (PMID 4306506)
- Theophylline promotes the reaction [Norepinephrine results in increased lipid catabolic process], in Adipose Tissue (PMID 2930584)
- Norepinephrine results in increased MAPK cascade, in Heart, Endothelial Cells, Cells, Cultured (PMID 17041759)
- 11-nor-delta(9)-tetrahydrocannabinol-9-carboxylic acid inhibits the reaction [[Norepinephrine results in increased melatonin biosynthetic process] which results in increased abundance of Melatonin], in Pineal Gland (PMID 16805813)
- Cannabidiol inhibits the reaction [[Norepinephrine results in increased melatonin biosynthetic process] which results in increased abundance of Melatonin], in Pineal Gland (PMID 16805813)
- Cannabinol inhibits the reaction [[Norepinephrine results in increased melatonin biosynthetic process] which results in increased abundance of Melatonin], in Pineal Gland (PMID 16805813)
- [Norepinephrine results in increased melatonin biosynthetic process] which results in increased abundance of Melatonin, in Pineal Gland (PMID 16805813)
- Norepinephrine results in increased monoatomic ion transport, in Liver (PMID 7713362)
- Norepinephrine results in increased negative regulation of heart rate, in Heart (PMID 24842837)
- [Aluminum Chloride results in increased neurotransmitter metabolic process] which results in decreased abundance of Norepinephrine, in Brain (PMID 35526705)
- [Aluminum Chloride results in increased neurotransmitter metabolic process] which results in decreased abundance of Norepinephrine, in Hippocampus (PMID 36447373)
- [Doxorubicin results in increased neurotransmitter metabolic process] which results in decreased abundance of Norepinephrine, in Prosencephalon (PMID 28815802)
- Ellagic Acid inhibits the reaction [[Doxorubicin results in increased neurotransmitter metabolic process] which results in decreased abundance of Norepinephrine], in Prosencephalon (PMID 28815802)
- linalool inhibits the reaction [[Methamphetamine affects neurotransmitter metabolic process] which results in increased abundance of Norepinephrine], in Hypothalamus (PMID 37729970)
- Melatonin inhibits the reaction [[Aluminum Chloride results in increased neurotransmitter metabolic process] which results in decreased abundance of Norepinephrine], in Brain (PMID 35526705)
- Melatonin promotes the reaction [Zinc Sulfate inhibits the reaction [[Aluminum Chloride results in increased neurotransmitter metabolic process] which results in decreased abundance of Norepinephrine]], in Brain (PMID 35526705)
- [Methamphetamine affects neurotransmitter metabolic process] which results in increased abundance of Norepinephrine, in Hypothalamus (PMID 37729970)
- Prodigiosin inhibits the reaction [[Aluminum Chloride results in increased neurotransmitter metabolic process] which results in decreased abundance of Norepinephrine], in Hippocampus (PMID 36447373)
- Rosmarinic Acid inhibits the reaction [[Doxorubicin results in increased neurotransmitter metabolic process] which results in decreased abundance of Norepinephrine], in Prosencephalon (PMID 28815802)
- Zinc Sulfate inhibits the reaction [[Aluminum Chloride results in increased neurotransmitter metabolic process] which results in decreased abundance of Norepinephrine], in Brain (PMID 35526705)
- Zinc Sulfate promotes the reaction [Melatonin inhibits the reaction [[Aluminum Chloride results in increased neurotransmitter metabolic process] which results in decreased abundance of Norepinephrine]], in Brain (PMID 35526705)
- [amitraz results in decreased norepinephrine catabolic process] which results in increased abundance of Norepinephrine, in Prefrontal Cortex (PMID 28463726)
- [amitraz results in decreased norepinephrine catabolic process] which results in increased abundance of Norepinephrine, in Corpus Striatum (PMID 28463726)
- [amitraz results in decreased norepinephrine catabolic process] which results in increased abundance of Norepinephrine, in Hippocampus (PMID 28463726)
- Tamoxifen inhibits the reaction [[amitraz results in decreased norepinephrine catabolic process] which results in increased abundance of Norepinephrine], in Prefrontal Cortex (PMID 28463726)
- Tamoxifen inhibits the reaction [[amitraz results in decreased norepinephrine catabolic process] which results in increased abundance of Norepinephrine], in Corpus Striatum (PMID 28463726)
- Tamoxifen inhibits the reaction [[amitraz results in decreased norepinephrine catabolic process] which results in increased abundance of Norepinephrine], in Hippocampus (PMID 28463726)
- [Tamoxifen results in increased norepinephrine catabolic process] which results in decreased abundance of Norepinephrine, in Prefrontal Cortex (PMID 28463726)
- [Tamoxifen results in increased norepinephrine catabolic process] which results in decreased abundance of Norepinephrine, in Corpus Striatum (PMID 28463726)
- [Tamoxifen results in increased norepinephrine catabolic process] which results in decreased abundance of Norepinephrine, in Hippocampus (PMID 28463726)
- [Air Pollutants, Occupational results in increased norepinephrine metabolic process] which results in increased abundance of Norepinephrine, in Hippocampus (PMID 33141058)
- [Air Pollutants, Occupational results in increased norepinephrine metabolic process] which results in increased abundance of Norepinephrine, in Corpus Striatum (PMID 33141058)
- [Cannabidiol affects norepinephrine metabolic process] which results in decreased abundance of Norepinephrine, in Hippocampus (PMID 31941059)
- [cannabigerol affects norepinephrine metabolic process] which results in decreased abundance of Norepinephrine, in Hippocampus (PMID 31941059)
- carbidopa, levodopa drug combination inhibits the reaction [[Rotenone affects norepinephrine metabolic process] which results in decreased abundance of Norepinephrine], in Brain (PMID 34042043)
- cerebrolysin inhibits the reaction [[Reserpine affects norepinephrine metabolic process] which results in decreased abundance of Norepinephrine], in Cerebral Cortex (PMID 33279466)
- cerebrolysin inhibits the reaction [[Reserpine affects norepinephrine metabolic process] which results in decreased abundance of Norepinephrine], in Hippocampus (PMID 33279466)
- Chloroquine inhibits the reaction [Venlafaxine Hydrochloride inhibits the reaction [[Rotenone affects norepinephrine metabolic process] which results in decreased abundance of Norepinephrine]], in Hippocampus (PMID 35104487)
- [cobaltous chloride results in increased norepinephrine metabolic process] which results in decreased abundance of Norepinephrine, in Hippocampus (PMID 30551423)
- Curcumin inhibits the reaction [[Rotenone affects norepinephrine metabolic process] which results in decreased abundance of Norepinephrine], in Brain (PMID 34042043)
- [decabromobiphenyl ether affects norepinephrine metabolic process] which results in decreased abundance of Norepinephrine, in Hypothalamus (PMID 38808594)
- [decabromobiphenyl ether affects norepinephrine metabolic process] which results in increased abundance of Norepinephrine, in Serum (PMID 38808594)
- Fluoxetine inhibits the reaction [[Reserpine affects norepinephrine metabolic process] which results in decreased abundance of Norepinephrine], in Cerebral Cortex (PMID 33279466)
- Fluoxetine inhibits the reaction [[Reserpine affects norepinephrine metabolic process] which results in decreased abundance of Norepinephrine], in Hippocampus (PMID 33279466)
- [Genistein affects norepinephrine metabolic process] which results in decreased abundance of Norepinephrine, in Plasma (PMID 39954026)
- [MDMB-4en-PINACA affects norepinephrine metabolic process] which results in decreased abundance of Norepinephrine, in Brain (PMID 36528081)
- Metformin inhibits the reaction [[[Streptozocin co-treated with Dietary Fats] affects norepinephrine metabolic process] which results in increased abundance of Norepinephrine], in Plasma (PMID 35085591)
- Plant Extracts inhibits the reaction [[cobaltous chloride results in increased norepinephrine metabolic process] which results in decreased abundance of Norepinephrine], in Hippocampus (PMID 30551423)
- [Plant Extracts results in increased abundance of Dronabinol] inhibits the reaction [[Reserpine affects norepinephrine metabolic process] which results in decreased abundance of Norepinephrine], in Hippocampus (PMID 28212939)
- [Plant Extracts results in increased norepinephrine metabolic process] which results in increased abundance of Norepinephrine, in Brain (PMID 30551423)
- [Reserpine affects norepinephrine metabolic process] which results in decreased abundance of Norepinephrine, in Cerebral Cortex (PMID 28212939, 33279466)
- [Reserpine affects norepinephrine metabolic process] which results in decreased abundance of Norepinephrine, in Hippocampus (PMID 28212939, 33279466)
- [Rotenone affects norepinephrine metabolic process] which results in decreased abundance of Norepinephrine, in Brain (PMID 34042043)
- [Rotenone affects norepinephrine metabolic process] which results in decreased abundance of Norepinephrine, in Hippocampus (PMID 35104487)
- [Streptozocin affects norepinephrine metabolic process] which results in increased abundance of Norepinephrine, in Brain (PMID 25669659)
- [[Streptozocin co-treated with Dietary Fats] affects norepinephrine metabolic process] which results in increased abundance of Norepinephrine, in Plasma (PMID 35085591)
- [titanium dioxide results in increased norepinephrine metabolic process] which results in decreased abundance of Norepinephrine, in Brain (PMID 34874108)
- [Tramadol affects norepinephrine metabolic process] which results in increased abundance of Norepinephrine, in Brain (PMID 27641627)
- Venlafaxine Hydrochloride inhibits the reaction [[Rotenone affects norepinephrine metabolic process] which results in decreased abundance of Norepinephrine], in Hippocampus (PMID 35104487)
- ZM 241385 inhibits the reaction [[Rotenone affects norepinephrine metabolic process] which results in decreased abundance of Norepinephrine], in Brain (PMID 34042043)
- Atractyloside inhibits the reaction [Norepinephrine results in increased positive regulation of artery smooth muscle contraction], in Mesenteric Arteries, Myocytes, Smooth Muscle, Cells, Cultured (PMID 21598287)
- Norepinephrine results in increased positive regulation of artery smooth muscle contraction, in Mesenteric Arteries, Myocytes, Smooth Muscle, Cells, Cultured (PMID 21598287)
- Norepinephrine results in increased positive regulation of artery smooth muscle contraction, in Aorta (PMID 30298846)
- [Cimetidine binds to and results in decreased activity of HRH2 protein] inhibits the reaction [Norepinephrine results in increased positive regulation of blood circulation], in Adipose Tissue, Brown (PMID 6522242)
- Norepinephrine results in increased positive regulation of blood circulation, in Adipose Tissue, Brown (PMID 6522242)
- Norepinephrine results in increased positive regulation of cell death, in Myoblasts, Cardiac, Cell Line (PMID 25437044)
- Norepinephrine affects positive regulation of collagen biosynthetic process, in Myoblasts, Cardiac, Cell Line (PMID 25437044)
- 1,2-Dihydroxybenzene-3,5-Disulfonic Acid Disodium Salt inhibits the reaction [Norepinephrine results in increased positive regulation of DNA biosynthetic process], in Aorta, Tunica Media (PMID 14656924)
- 1,2-Dihydroxybenzene-3,5-Disulfonic Acid Disodium Salt inhibits the reaction [Norepinephrine results in increased positive regulation of DNA biosynthetic process], in Aorta, Adventitia (PMID 14656924)
- Acetylcysteine inhibits the reaction [Norepinephrine results in increased positive regulation of DNA biosynthetic process], in Aorta, Tunica Media (PMID 14656924)
- Acetylcysteine inhibits the reaction [Norepinephrine results in increased positive regulation of DNA biosynthetic process], in Aorta, Adventitia (PMID 14656924)
- diphenyleneiodonium inhibits the reaction [Norepinephrine results in increased positive regulation of DNA biosynthetic process], in Aorta, Tunica Media (PMID 14656924)
- diphenyleneiodonium inhibits the reaction [Norepinephrine results in increased positive regulation of DNA biosynthetic process], in Aorta, Adventitia (PMID 14656924)
- Norepinephrine results in increased positive regulation of DNA biosynthetic process, in Aorta, Tunica Media (PMID 14656924)
- Norepinephrine results in increased positive regulation of DNA biosynthetic process, in Aorta, Adventitia (PMID 14656924)
- Norepinephrine results in decreased positive regulation of mitochondrial membrane potential, in Myoblasts, Cardiac, Cell Line (PMID 25437044)
- [Cullen corylifolium extract results in increased positive regulation of norepinephrine secretion] which results in increased abundance of Norepinephrine, in Adrenal Glands, Serum (PMID 30889421)
- Norepinephrine results in increased positive regulation of oxygen metabolic process, in Adipose Tissue, Brown (PMID 6522242)
- 1,2-Dihydroxybenzene-3,5-Disulfonic Acid Disodium Salt inhibits the reaction [Norepinephrine results in increased positive regulation of reactive oxygen species biosynthetic process], in Aorta, Tunica Media (PMID 14656924)
- 1,2-Dihydroxybenzene-3,5-Disulfonic Acid Disodium Salt inhibits the reaction [Norepinephrine results in increased positive regulation of reactive oxygen species biosynthetic process], in Aorta, Adventitia (PMID 14656924)
- Acetylcysteine inhibits the reaction [Norepinephrine results in increased positive regulation of reactive oxygen species biosynthetic process], in Aorta, Tunica Media (PMID 14656924)
- Acetylcysteine inhibits the reaction [Norepinephrine results in increased positive regulation of reactive oxygen species biosynthetic process], in Aorta, Adventitia (PMID 14656924)
- diphenyleneiodonium inhibits the reaction [Norepinephrine results in increased positive regulation of reactive oxygen species biosynthetic process], in Aorta, Tunica Media (PMID 14656924)
- diphenyleneiodonium inhibits the reaction [Norepinephrine results in increased positive regulation of reactive oxygen species biosynthetic process], in Aorta, Adventitia (PMID 14656924)
- Norepinephrine results in increased positive regulation of reactive oxygen species biosynthetic process, in Myoblasts, Cardiac, Cell Line (PMID 25437044)
- Norepinephrine results in increased positive regulation of reactive oxygen species biosynthetic process, in Aorta, Tunica Media (PMID 14656924)
- Norepinephrine results in increased positive regulation of reactive oxygen species biosynthetic process, in Aorta, Adventitia (PMID 14656924)
- Air Pollutants, Occupational inhibits the reaction [Norepinephrine results in increased positive regulation of systemic arterial blood pressure], in Heart (PMID 32931794)
- Norepinephrine results in increased positive regulation of systemic arterial blood pressure, in Arteries (PMID 24842837)
- Norepinephrine results in increased positive regulation of systemic arterial blood pressure, in Heart (PMID 32931794)
- 1,2-Dihydroxybenzene-3,5-Disulfonic Acid Disodium Salt inhibits the reaction [Norepinephrine results in increased positive regulation of translation], in Aorta, Tunica Media (PMID 14656924)
- 1,2-Dihydroxybenzene-3,5-Disulfonic Acid Disodium Salt inhibits the reaction [Norepinephrine results in increased positive regulation of translation], in Aorta, Adventitia (PMID 14656924)
- Acetylcysteine inhibits the reaction [Norepinephrine results in increased positive regulation of translation], in Aorta, Tunica Media (PMID 14656924)
- Acetylcysteine inhibits the reaction [Norepinephrine results in increased positive regulation of translation], in Aorta, Adventitia (PMID 14656924)
- diphenyleneiodonium inhibits the reaction [Norepinephrine results in increased positive regulation of translation], in Aorta, Tunica Media (PMID 14656924)
- diphenyleneiodonium inhibits the reaction [Norepinephrine results in increased positive regulation of translation], in Aorta, Adventitia (PMID 14656924)
- Norepinephrine results in increased positive regulation of translation, in Aorta, Tunica Media (PMID 14656924)
- Norepinephrine results in increased positive regulation of translation, in Aorta, Adventitia (PMID 14656924)
- Dinoprostone promotes the reaction [Norepinephrine results in decreased positive regulation of urine volume], in Cerebral Ventricles (PMID 651014)
- Norepinephrine results in decreased positive regulation of urine volume (PMID 651014)
- 2-acetylphenothiazine inhibits the reaction [Cadmium Chloride promotes the reaction [Norepinephrine results in increased positive regulation of vasoconstriction]], in Mesenteric Arteries (PMID 32738273)
- acetovanillone inhibits the reaction [Cadmium Chloride promotes the reaction [Norepinephrine results in increased positive regulation of vasoconstriction]], in Mesenteric Arteries (PMID 32738273)
- Acetylcholine inhibits the reaction [Norepinephrine results in increased positive regulation of vasoconstriction], in Mesenteric Arteries (PMID 32738273)
- Cadmium Chloride inhibits the reaction [Acetylcholine inhibits the reaction [Norepinephrine results in increased positive regulation of vasoconstriction]], in Mesenteric Arteries (PMID 32738273)
- Cadmium Chloride promotes the reaction [Norepinephrine results in increased positive regulation of vasoconstriction], in Mesenteric Arteries (PMID 32738273)
- Indomethacin inhibits the reaction [Cadmium Chloride promotes the reaction [Norepinephrine results in increased positive regulation of vasoconstriction]], in Mesenteric Arteries (PMID 32738273)
- lead acetate promotes the reaction [Norepinephrine results in increased positive regulation of vasoconstriction], in Mesenteric Arteries (PMID 23760256)
- Losartan inhibits the reaction [Cadmium Chloride promotes the reaction [Norepinephrine results in increased positive regulation of vasoconstriction]], in Mesenteric Arteries (PMID 32738273)
- [Luteolin co-treated with linarin] inhibits the reaction [Norepinephrine results in increased positive regulation of vasoconstriction], in Aorta, Thoracic (PMID 29052401)
- N-(2-cyclohexyloxy-4-nitrophenyl)methanesulfonamide inhibits the reaction [Cadmium Chloride promotes the reaction [Norepinephrine results in increased positive regulation of vasoconstriction]], in Mesenteric Arteries (PMID 32738273)
